UMP biosynthesis via de novo pathway in Shewanella amazonensis (strain ATCC BAA-1098 / SB2B)

Class: Pyrimidine metabolism

Sub-pathway: (S)-dihydroorotate from bicarbonate
Step 3 of 3: Dihydroorotase, gene pyrC (Sama_2870), UniProt A1S9L6, EC 3.5.2.3
  (S)-dihydroorotate + H2O = N-carbamoyl-L-aspartate + H(+) [RHEA:24296]
  Cofactors: Zn(2+)
  Function: Catalyzes the reversible cyclization of carbamoyl aspartate to dihydroorotate.
  Evidence for the pathway: by sequence model

Sub-pathway: orotate from (S)-dihydroorotate (quinone route)
Step 1 of 1: Dihydroorotate dehydrogenase (quinone), gene pyrD (Sama_1593), UniProt A1S5Z4, EC 1.3.5.2
  (S)-dihydroorotate + a quinone = orotate + a quinol [RHEA:30187]
  Cofactors: FMN
  Location: Cell membrane; Peripheral membrane protein
  Evidence for the pathway: by sequence model
